Regulog: ModE - Enterobacteriales
Species: Enterobacteriales
Database: RegPrecise 3
Biological process: Molybdopterin biosynthesis; Molybdenum homeostasis
Effector: Molybdate
Regulator family: ModE
Regulator type: Transcription factor
Regulation mode: repressor (activator)
Genomes: Salmonella typhimurium LT2 (29 genes); Yersinia pestis KIM (6 genes); Erwinia carotovora subsp. atroseptica SCRI1043 (14 genes); Photorhabdus luminescens subsp. laumondii TTO1 (4 genes); Klebsiella pneumoniae subsp. pneumoniae MGH 78578 (16 genes); Citrobacter koseri ATCC BAA-895 (13 genes); Serratia proteamaculans 568 (18 genes); Enterobacter sp. 638 (14 genes); Edwardsiella tarda EIB202 (18 genes); Escherichia coli str. K-12 substr. MG1655 (27 genes); Proteus mirabilis HI4320 (10 genes); Erwinia amylovora ATCC 49946 (8 genes)
Most common sites: CGCTATGTATATGTTTATATAGCG, CGCTATATAATTTATTATATAGCG, CGATATATATCAGACTTTATAGCG, CGCTATATAAAATTCTATACATCG, CGTTATATAATTATTTATATATCG, CGTTATATTATCGTTTACATAACG

Regulated gene orthologs, most conserved first:
- moaA (Molybdenum cofactor biosynthesis protein MoaA): 12 of 12 genomes (STM0802, y3023, ECA2817, plu1499, KPN_00810, CKO_02345, Spro_1320, Ent638_1273, ETAE_2347, b0781, PMI0610, EAM_1218)
- moaC (Molybdenum cofactor biosynthesis protein MoaC): 11 of 12 genomes (STM0804, ECA2815, plu1500, KPN_00812, CKO_02343, Spro_1322, Ent638_1275, ETAE_2346, b0783, PMI0611, EAM_1220)
- moaD (Molybdenum cofactor biosynthesis protein MoaD): 11 of 12 genomes (STM0805, ECA2814, plu1501, KPN_00813, CKO_02342, Spro_1323, Ent638_1276, ETAE_2345, b0784, PMI0612, EAM_1221)
- moaE (Molybdenum cofactor biosynthesis protein MoaE): 11 of 12 genomes (STM0806, ECA2813, plu1502, KPN_00814, CKO_02341, Spro_1324, Ent638_1277, ETAE_2344, b0785, PMI0613, EAM_1222)
- modA (Molybdenum ABC transporter, periplasmic molybdenum-binding protein ModA (TC 3.A.1.8.1)): 11 of 12 genomes (STM0781, y3037, ECA1393, KPN_00777, CKO_02372, Spro_1303, Ent638_1254, ETAE_2559, b0763, PMI0597, EAM_1202)
- modB (Molybdenum transport system permease protein ModB (TC 3.A.1.8.1)): 11 of 12 genomes (STM0782, y3036, ECA1394, KPN_00778, CKO_02371, Spro_1304, Ent638_1255, ETAE_2558, b0764, PMI0598, EAM_1203)
- modC (Molybdenum transport ATP-binding protein ModC (TC 3.A.1.8.1)): 11 of 12 genomes (STM0783, y3035, ECA1395, KPN_00779, CKO_02370, Spro_1305, Ent638_1256, ETAE_2557, b0765, PMI0599, EAM_1204)
- moaB (Molybdenum cofactor biosynthesis protein MoaB): 8 of 12 genomes (STM0803, ECA2816, KPN_00811, CKO_02344, Spro_1321, Ent638_1274, b0782, EAM_1219)
- yghW (hypothetical protein): 8 of 12 genomes (STM3151, ECA0060, KPN_03420, CKO_04392, Spro_3145, Ent638_3406, ETAE_0941, b2998)
- ECA3096 (putative ABC-transporter periplasmic-binding component): 6 of 12 genomes (STM3142, ECA3096, KPN_02124, CKO_04383, Spro_1372, Ent638_3396)
- ECA3093 (putative ABC-transporter, molybdenum-binding periplasmic protein): 6 of 12 genomes (STM3141, ECA3093, KPN_02127, CKO_04382, Spro_1375, Ent638_3395)
- dmsA (Anaerobic dimethyl sulfoxide reductase chain A (EC 1.8.99.-)): 5 of 12 genomes (STM0964, KPN_00926, CKO_02177, Ent638_1418, b0894)
- napF (ferredoxin-type protein, predicted role in electron transfer to periplasmic nitrate reductase (NapA)): 5 of 12 genomes (STM2261, y1442, Spro_3488, ETAE_1114, b2208)
- napD (NapD family protein): 5 of 12 genomes (STM2260, y1443, Spro_3487, ETAE_1115, b2207)
- dmsB (Anaerobic dimethyl sulfoxide reductase chain B (EC 1.8.99.-)): 4 of 12 genomes (STM0965, KPN_00927, Ent638_1419, b0895)
- dmsC (Anaerobic dimethyl sulfoxide reductase chain C (EC 1.8.99.-)): 4 of 12 genomes (STM0966, KPN_00928, Ent638_1420, b0896)
- napA (nitrate reductase, periplasmic, large subunit): 4 of 12 genomes (STM2259, Spro_3486, ETAE_1116, b2206)
- napB (cytochrome c-type protein): 4 of 12 genomes (STM2256, Spro_3485, ETAE_1119, b2203)
- napC (nitrate reductase, cytochrome c-type, periplasmic): 4 of 12 genomes (STM2255, Spro_3484, ETAE_1120, b2202)
- napG (quinol dehydrogenase periplasmic component): 3 of 12 genomes (STM2258, ETAE_1117, b2205)
- napH (quinol dehydrogenase membrane component): 3 of 12 genomes (STM2257, ETAE_1118, b2204)
- ECA3095 (putative ABC transporter, permease protein): 3 of 12 genomes (ECA3095, KPN_02125, Spro_1373)
- ECA3094 (putative ABC transporter, ATP-binding protein): 3 of 12 genomes (ECA3094, KPN_02126, Spro_1374)
- ccmA (ABC superfamily (atp_bind), heme exporter protein, cytochrome c-type biogenesis protein): 2 of 12 genomes (STM2254, b2201)
- ccmB (heme exporter protein B (cytochrome C-type biogenesis protein)): 2 of 12 genomes (STM2253, b2200)
- ccmC (heme exporter protein C): 2 of 12 genomes (STM2252, b2199)
- ccmD (heme exporter protein D (cytochrome C-type biogenesis protein)): 2 of 12 genomes (STM2251, b2198)
- ccmE (cytochrome C-type biogenesis protein): 2 of 12 genomes (STM2250, b2197)
- ccmF (heme lyase, CcmF subunit): 2 of 12 genomes (STM2249, b2196)
- ccmG (periplasmic thioredoxin of cytochrome c-type biogenesis): 2 of 12 genomes (STM2248, b2195)
- ccmH (cytochrome C biogenesis protein): 2 of 12 genomes (STM2247, b2194)
- omp_mod (predicted TonB dependent outer mebrane transporter for molybdenum): 2 of 12 genomes (ECA3565, CKO_02385)
- modA1 (ABC-type molybdate transport system, periplasmic component): 2 of 12 genomes (ETAE_0924, PMI1539)
- modB1 (molybdenum transport system permease protein, modB): 2 of 12 genomes (ETAE_0925, PMI1538)
- modC1 (ABC-type molybdate transport system, ATP-binding protein): 2 of 12 genomes (ETAE_0926, PMI1537)
